One subsystem of Bordbar2011_TissueSpecific-Hepatocyte_MetabolicNetwork (BioModels MODEL1111070001), a genome-scale metabolic model of Homo sapiens: 6 reactions and 16 genes.

1. serine C-palmitoyltransferase, EC 2.3.1.50
   H+ + Palmitoyl-CoA (n-C16:0CoA) + L-Serine -> 3-Dehydrosphinganine + CO2 + CoA  (cytoplasm)
   Genes: (NM_004863.2 and NM_178324.1) or (NM_004863.2 and NM_006415.2)

2. 3-Dehydrosphinganine reductase, EC 1.1.1.102
   3-Dehydrosphinganine + H+ + NADPH -> NADP+ + Sphinganine  (cytoplasm)
   Genes: NM_002035.1

3. Ceramide synthase, hepatocyte
   0.001 average fatty-acyl CoA, human hepatocyte + Sphinganine -> CoA + 0.001 dihydroceramide, hepatocyte + H+  (cytoplasm)
   Genes: NM_203463.1 or NM_198207.1 or NM_024552.1 or NM_147190.1 or NM_178842.2 or NM_021267.2 or NM_022075.2 or NM_181746.1

4. Dihydroceramide desaturase, hepatocyte
   0.001 dihydroceramide, hepatocyte + H+ + NADPH + O2 -> 0.001 ceramide, hepatocyte + 2 H2O + NADP+  (cytoplasm)
   Genes: NM_003676.2 or NM_206918.1 or NM_144780.1

5. Ceramide cholinephosphotransferase, human hepatocyte
   0.001 ceramide, hepatocyte + H+ + 0.001 Phosphatidylcholine, human hepatocyte -> 0.001 1,2-Diacylglycerol, human hepatocyte + 0.001 Sphingomyelin, hepatocyte  (cytoplasm)
   Genes: NM_147156.3

6. Ceramide cholinephosphotransferase, hepatocyte
   CDPcholine + 0.001 ceramide, hepatocyte -> CMP + 0.001 Sphingomyelin, hepatocyte  (cytoplasm)

Genes: NM_002035.1, NM_147156.3, NM_203463.1, NM_198207.1, NM_024552.1, NM_147190.1, NM_178842.2, NM_021267.2, NM_022075.2, NM_181746.1, NM_003676.2, NM_206918.1, NM_144780.1, NM_004863.2, NM_178324.1, NM_006415.2

Subsystem: Sphingolipid Metabolism